ArsR - Nocardiaceae
Nocardiaceae, RegPrecise 3

Biological process: Arsenic resistance
Effector: Arsenite; Arsenate
Regulator family: ArsR
Regulator type: Transcription factor
Regulation mode: repressor
Genomes: Rhodococcus sp. RHA1 (3 genes); Rhodococcus erythropolis PR4 (11 genes); Nocardia farcinica IFM 10152 (8 genes); Rhodococcus opacus B4 (10 genes)
Most common sites: TCAATATCGACGCATGTCGA, TCAATATTGATGTATGTCGA, TCAATATCGAAGAATGTCGA, TCAATATTGGCGTATGTCGA, TCAATATCGATGCATGTCTA, TCAATATCGACGTATGTCGA

Regulated gene orthologs, most conserved first:
- arsR (Arsenical resistance operon repressor, ArsR family): 4 of 4 genomes (RHA1_ro03367, pREL1_0158, pnf2240, ROP_29950)
- arsB (Arsenate reductase (EC 1.20.4.1)): 4 of 4 genomes (RHA1_ro03368, pREL1_0159, pnf2250, ROP_29960)
- arsC (Arsenate reductase (EC 1.20.4.1)): 4 of 4 genomes (RHA1_ro03369, pREL1_0160, pnf2260, ROP_29970)
- arsD (Arsenical resistance operon trans-acting repressor arsD): 2 of 4 genomes (pREL1_0164, ROP_00200)
- arsA (Arsenical pump-driving ATPase (EC 3.6.3.16)): 2 of 4 genomes (pREL1_0165, ROP_00210)
- trxB (Thioredoxin reductase (EC 1.8.1.9)): 1 of 4 genomes (pREL1_0161)
- pREL1_0163 (Monooxygenase, putative): 1 of 4 genomes (pREL1_0163)
